ANGPT2 promotes angiogenesis via TIE2 signaling in endothelial progenitor cells (Human)
GO-CAM causal activity model. Organism: Homo sapiens.
Gene products: AKT1, ANGPT2, TEK

Activities:
1. receptor ligand activity, enabled by ANGPT2 [direct assay: PMID 17054925]
   input: TEK [PMID 17054925]
   part of: Tie signaling pathway (part of angiogenesis) [PMID 15284220]
   directly positively regulates (+) step 2 (TEK transmembrane receptor protein kinase activity) [direct assay: PMID 17054925]
2. transmembrane receptor protein kinase activity, enabled by TEK [direct assay: PMID 16895971]
   occurs in: plasma membrane (part of adult endothelial progenitor cell) [PMID 16895971]
   part of: Tie signaling pathway (part of angiogenesis) [PMID 17054925]
   indirectly positively regulates (+) step 3 (AKT1 protein serine/threonine kinase activity) [direct assay: PMID 17054925]
3. protein serine/threonine kinase activity, enabled by AKT1 [direct assay: PMID 10983986]
   part of: phosphatidylinositol 3-kinase/protein kinase B signal transduction [PMID 28147277]